Reaction catalysed:
- cyclo(L-leucyl-L-leucyl) + 6 reduced [2Fe-2S]-[ferredoxin] + 3 O2 + 4 H(+) = pulcherriminic acid + 6 oxidized [2Fe-2S]-[ferredoxin] + 4 H2O
Rhea reactions: cyclo(L-leucyl-L-leucyl) + 6 reduced [2Fe-2S]-[ferredoxin] + 3 O2 + 4 H(+) = pulcherriminic acid + 6 oxidized [2Fe-2S]-[ferredoxin] + 4 H2O (RHEA:35555)
Cofactors recorded on its proteins: heme (1)

Swiss-Prot proteins (1 in 1 organisms):
- Bacillus subtilis (strain 168): cypX (O34926)

This is EC 1.14.15.13, pulcherriminic acid synthase.
Other names: cyclo-L-leucyl-L-leucyl dipeptide oxidase; CYP134A1
Class: Oxidoreductases (EC 1.-.-.-) > Acting on paired donors, with incorporation or reduction of molecular oxygen. The oxygen incorporated need not be derived from O2 (EC 1.14.-.-) > With reduced iron-sulfur protein as one donor, and incorporation of one atom of oxygen (EC 1.14.15.-)
Comments:
- A P450 enzyme from the bacterium Bacillus subtilis.
- The order of events during the overall reaction is unknown.
- Pulcherrimic acid spontaneously forms an iron chelate with Fe(3+) to form the red pigment pulcherrimin.
